pyridine nucleotide transhydrogenase

Organism: Escherichia coli K-12

Subunits:
NAD(P) transhydrogenase subunit alpha (pntA, UniProt P07001), 2 copies, EC 1.6.1.2. Involved in oxidoreductase activity. The transhydrogenation between NADH and NADP is coupled to respiration and ATP hydrolysis and functions as a proton pump across the membrane.
NAD(P) transhydrogenase subunit beta (pntB, UniProt P0AB67), 2 copies, EC 1.6.1.2. Involved in NAD(P)+ transhydrogenase (AB-specific) activity. The transhydrogenation between NADH and NADP is coupled to respiration and ATP hydrolysis and functions as a proton pump across the membrane.

Transport:
Hydrogen Ion [Periplasmic Space] + NADH [Cytosol] + NADP [Cytosol] => Hydrogen Ion [Cytosol] + NADPH [Cytosol] + NAD [Cytosol]; enzyme in Inner Membrane